Tyrosine degradation

Source: MetaCrop pathway diagram (crop plants)
Compartment: cytosol

Processes:
1. 2-oxoglutarate + L-tyrosine <=> L-glutamate + 4-hydroxyphenylpyruvate
   catalysed by: tyrosine transaminase (EC 2.6.1.5)
2. 4-hydroxyphenylpyruvate + O2 <=> CO2 + homogentisate
   catalysed by: 4-hydroxyphenylpyruvate dioxygenase (EC 1.13.11.27)
3. homogentisate + O2 => 4-maleylacetoacetate
   catalysed by: homogentisate 1,2-dioxygenase (EC 1.13.11.5)
4. 4-maleylacetoacetate <=> 4-fumarylacetoacetate
   catalysed by: maleylacetoacetate isomerase (EC 5.2.1.2)
5. H2O + 4-fumarylacetoacetate => acetoacetate + fumarate
   catalysed by: fumarylacetoacetase (EC 3.7.1.2)
